Pathway figure: Major Signaling pathway in RCC Gastric Metastasis
Paper: Gastric metastasis of renal cell carcinoma: features, mechanisms, and insights from existing literature. Xiaoqian Wang, et al. Front Cell Dev Biol. 2025;13(NA). PMC12572941, F2
Text mining of the figure suggests these Homo sapiens genes: EREG, AQP2, LINC00460, EGFR, HOTTIP, MIR224, MIR613, CEP55, TFE3, DOK1, TGFBI, RASAL2, LETM1, UBE3C, CXXC4, ALDOA, ING4, CDC42, APC, CTNNB1, STAT3, MTOR, ATG13, ATG16L1, NCOA7, TRIB3, SPARCL1, CD40

Caption: Major Signaling pathway in RCC Gastric Metastasis. This picture highlights the three major signaling pathways, PI3K/AKT, RAS/MAPK, and Wnt, and some regulatory molecules that play a key role in RCC metastasis. The three signaling pathways are central, promoting proliferation, survival, and migration via downstream effectors (e.g., NF-κB, MMP-9, HIF-1α). Natural drugs (e.g., PAC, Tet, Rhein, Fisetin), some proteins (e.g., RASAL2) and miRNAs (miR-134, miR-497) can target these pathways to suppress RCC metastasis. Similarly, some other molecules, such as LINC00460, can target these pathways to promote RCC metastasis. Targeting these pathways with natural drugs or sncRNAs offers a promising prospect for treating gastric metastasis of RCC. [Created in BioRender. Wang, L. (2025) https://BioRender.com/61ypis6 (Agreement number: HQ28PR74FI)]
